Automatic matches of the figure's words to Homo sapiens gene names (unchecked): PTEN, DTX1, TUBB3

Caption: In the tumor microenvironment of HCC, abnormal expression of DTX1 in KCs activates the PTEN/Akt signaling pathway by inducing TUBB3 degradation through ubiquitination modification. This suppresses the M2 polarization of KCs, further reducing the malignant behavior of HCC cells and accelerating HCC progression
Paper: DTX1-mediated degradation of TUBB3 in Kupffer cells mitigates hepatocellular carcinoma progression by regulating M1/M2 polarization. Jianmin Sun, et al. Commun Biol. 2026;9(NA). PMC12932840, F9
Pathway figure: The mechanisms of action (Image courtesy of Servier Medical Art (https://smart.servier.com), licensed under CC BY 4.0 (https://creativecommons.org/licenses/by/4.0/))
